Curated chemical-gene interactions, Comparative Toxicogenomics Database (part 9 of 20)
Organism: Homo sapiens

- the compound promotes the reaction [RORA protein binds to ITGB1BP1 gene] (PMID 28238834)
- the compound promotes the reaction [RORA protein binds to ITGB1BP2 gene] (PMID 28238834)
- the compound promotes the reaction [RORA protein binds to ITGB6 gene] (PMID 28238834)
- the compound promotes the reaction [RORA protein binds to ITGB7 gene] (PMID 28238834)
- the compound promotes the reaction [RORA protein binds to ITIH1 gene] (PMID 28238834)
- the compound promotes the reaction [RORA protein binds to ITIH3 gene] (PMID 28238834)
- the compound promotes the reaction [RORA protein binds to ITIH5 gene] (PMID 28238834)
- the compound promotes the reaction [RORA protein binds to ITIH6 gene] (PMID 28238834)
- the compound promotes the reaction [RORA protein binds to ITLN1 gene] (PMID 28238834)
- the compound promotes the reaction [RORA protein binds to ITLN2 gene] (PMID 28238834)
- the compound promotes the reaction [RORA protein binds to ITM2A gene] (PMID 28238834)
- the compound promotes the reaction [RORA protein binds to ITPR1 gene] (PMID 28238834)
- the compound promotes the reaction [RORA protein binds to ITPR2 gene] (PMID 28238834)
- the compound promotes the reaction [RORA protein binds to ITSN2 gene] (PMID 28238834)
- the compound promotes the reaction [RORA protein binds to IVL gene] (PMID 28238834)
- the compound promotes the reaction [RORA protein binds to IVNS1ABP gene] (PMID 28238834)
- the compound promotes the reaction [RORA protein binds to IZUMO1 gene] (PMID 28238834)
- the compound promotes the reaction [RORA protein binds to JADE1 gene] (PMID 28238834)
- the compound promotes the reaction [RORA protein binds to JAKMIP1 gene] (PMID 28238834)
- the compound promotes the reaction [RORA protein binds to JAM2 gene] (PMID 28238834)
- the compound promotes the reaction [RORA protein binds to JAML gene] (PMID 28238834)
- the compound promotes the reaction [RORA protein binds to JARID2 gene] (PMID 28238834)
- the compound promotes the reaction [RORA protein binds to JCHAIN gene] (PMID 28238834)
- the compound promotes the reaction [RORA protein binds to JDP2 gene] (PMID 28238834)
- the compound promotes the reaction [RORA protein binds to JMJD5 gene] (PMID 28238834)
- the compound promotes the reaction [RORA protein binds to JMJD6 gene] (PMID 28238834)
- the compound promotes the reaction [RORA protein binds to JMJD7 gene] (PMID 28238834)
- the compound promotes the reaction [RORA protein binds to JMJD7-PLA2G4B gene] (PMID 28238834)
- the compound promotes the reaction [RORA protein binds to JMY gene] (PMID 28238834)
- the compound promotes the reaction [RORA protein binds to JOSD1 gene] (PMID 28238834)
- the compound promotes the reaction [RORA protein binds to JPH1 gene] (PMID 28238834)
- the compound promotes the reaction [RORA protein binds to JPH2 gene] (PMID 28238834)
- the compound promotes the reaction [RORA protein binds to JPH3 gene] (PMID 28238834)
- the compound promotes the reaction [RORA protein binds to JUB gene] (PMID 28238834)
- the compound promotes the reaction [RORA protein binds to JUN gene] (PMID 28238834)
- the compound promotes the reaction [RORA protein binds to JUND gene] (PMID 28238834)
- the compound promotes the reaction [RORA protein binds to JUP gene] (PMID 28238834)
- the compound promotes the reaction [RORA protein binds to KALRN gene] (PMID 28238834)
- the compound promotes the reaction [RORA protein binds to KANK1 gene] (PMID 28238834)
- the compound promotes the reaction [RORA protein binds to KANK2 gene] (PMID 28238834)
- the compound promotes the reaction [RORA protein binds to KAT14 gene] (PMID 28238834)
- the compound promotes the reaction [RORA protein binds to KAT2B gene] (PMID 28238834)
- the compound promotes the reaction [RORA protein binds to KATNAL1 gene] (PMID 28238834)
- the compound promotes the reaction [RORA protein binds to KBTBD4 gene] (PMID 28238834)
- the compound promotes the reaction [RORA protein binds to KBTBD6 gene] (PMID 28238834)
- the compound promotes the reaction [RORA protein binds to KCNA1 gene] (PMID 28238834)
- the compound promotes the reaction [RORA protein binds to KCNA10 gene] (PMID 28238834)
- the compound promotes the reaction [RORA protein binds to KCNA2 gene] (PMID 28238834)
- the compound promotes the reaction [RORA protein binds to KCNA3 gene] (PMID 28238834)
- the compound promotes the reaction [RORA protein binds to KCNA4 gene] (PMID 28238834)
- the compound promotes the reaction [RORA protein binds to KCNA6 gene] (PMID 28238834)
- the compound promotes the reaction [RORA protein binds to KCNAB1 gene] (PMID 28238834)
- the compound promotes the reaction [RORA protein binds to KCNB1 gene] (PMID 28238834)
- the compound promotes the reaction [RORA protein binds to KCNC4 gene] (PMID 28238834)
- the compound promotes the reaction [RORA protein binds to KCND1 gene] (PMID 28238834)
- the compound promotes the reaction [RORA protein binds to KCND3 gene] (PMID 28238834)
- the compound promotes the reaction [RORA protein binds to KCNE2 gene] (PMID 28238834)
- the compound promotes the reaction [RORA protein binds to KCNE3 gene] (PMID 28238834)
- the compound promotes the reaction [RORA protein binds to KCNE4 gene] (PMID 28238834)
- the compound promotes the reaction [RORA protein binds to KCNE5 gene] (PMID 28238834)
- the compound promotes the reaction [RORA protein binds to KCNG1 gene] (PMID 28238834)
- the compound promotes the reaction [RORA protein binds to KCNG2 gene] (PMID 28238834)
- the compound promotes the reaction [RORA protein binds to KCNG3 gene] (PMID 28238834)
- the compound promotes the reaction [RORA protein binds to KCNH1 gene] (PMID 28238834)
- the compound promotes the reaction [RORA protein binds to KCNH2 gene] (PMID 28238834)
- the compound promotes the reaction [RORA protein binds to KCNH4 gene] (PMID 28238834)
- the compound promotes the reaction [RORA protein binds to KCNH5 gene] (PMID 28238834)
- the compound promotes the reaction [RORA protein binds to KCNH6 gene] (PMID 28238834)
- the compound promotes the reaction [RORA protein binds to KCNH8 gene] (PMID 28238834)
- the compound promotes the reaction [RORA protein binds to KCNIP1 gene] (PMID 28238834)
- the compound promotes the reaction [RORA protein binds to KCNIP2 gene] (PMID 28238834)
- the compound promotes the reaction [RORA protein binds to KCNIP3 gene] (PMID 28238834)
- the compound promotes the reaction [RORA protein binds to KCNIP4 gene] (PMID 28238834)
- the compound promotes the reaction [RORA protein binds to KCNJ1 gene] (PMID 28238834)
- the compound promotes the reaction [RORA protein binds to KCNJ10 gene] (PMID 28238834)
- the compound promotes the reaction [RORA protein binds to KCNJ13 gene] (PMID 28238834)
- the compound promotes the reaction [RORA protein binds to KCNJ15 gene] (PMID 28238834)
- the compound promotes the reaction [RORA protein binds to KCNJ16 gene] (PMID 28238834)
- the compound promotes the reaction [RORA protein binds to KCNJ4 gene] (PMID 28238834)
- the compound promotes the reaction [RORA protein binds to KCNJ5 gene] (PMID 28238834)
- the compound promotes the reaction [RORA protein binds to KCNJ8 gene] (PMID 28238834)
- the compound promotes the reaction [RORA protein binds to KCNK10 gene] (PMID 28238834)
- the compound promotes the reaction [RORA protein binds to KCNK12 gene] (PMID 28238834)
- the compound promotes the reaction [RORA protein binds to KCNK16 gene] (PMID 28238834)
- the compound promotes the reaction [RORA protein binds to KCNK17 gene] (PMID 28238834)
- the compound promotes the reaction [RORA protein binds to KCNK2 gene] (PMID 28238834)
- the compound promotes the reaction [RORA protein binds to KCNMA1 gene] (PMID 28238834)
- the compound promotes the reaction [RORA protein binds to KCNMB2 gene] (PMID 28238834)
- the compound promotes the reaction [RORA protein binds to KCNMB3 gene] (PMID 28238834)
- the compound promotes the reaction [RORA protein binds to KCNMB4 gene] (PMID 28238834)
- the compound promotes the reaction [RORA protein binds to KCNN2 gene] (PMID 28238834)
- the compound promotes the reaction [RORA protein binds to KCNQ1 gene] (PMID 28238834)
- the compound promotes the reaction [RORA protein binds to KCNQ2 gene] (PMID 28238834)
- the compound promotes the reaction [RORA protein binds to KCNQ3 gene] (PMID 28238834)
- the compound promotes the reaction [RORA protein binds to KCNQ5 gene] (PMID 28238834)
- the compound promotes the reaction [RORA protein binds to KCNRG gene] (PMID 28238834)
- the compound promotes the reaction [RORA protein binds to KCNT2 gene] (PMID 28238834)
- the compound promotes the reaction [RORA protein binds to KCTD1 gene] (PMID 28238834)
- the compound promotes the reaction [RORA protein binds to KCTD10 gene] (PMID 28238834)
- the compound promotes the reaction [RORA protein binds to KCTD13 gene] (PMID 28238834)
- the compound promotes the reaction [RORA protein binds to KCTD16 gene] (PMID 28238834)
- the compound promotes the reaction [RORA protein binds to KCTD4 gene] (PMID 28238834)
- the compound promotes the reaction [RORA protein binds to KCTD5 gene] (PMID 28238834)
- the compound promotes the reaction [RORA protein binds to KCTD6 gene] (PMID 28238834)
- the compound promotes the reaction [RORA protein binds to KDELC1 gene] (PMID 28238834)
- the compound promotes the reaction [RORA protein binds to KDELC2 gene] (PMID 28238834)
- the compound promotes the reaction [RORA protein binds to KDM2A gene] (PMID 28238834)
- the compound promotes the reaction [RORA protein binds to KDM4A gene] (PMID 28238834)
- the compound promotes the reaction [RORA protein binds to KDM4D gene] (PMID 28238834)
- the compound promotes the reaction [RORA protein binds to KDM5A gene] (PMID 28238834)
- the compound promotes the reaction [RORA protein binds to KDM5B gene] (PMID 28238834)
- the compound promotes the reaction [RORA protein binds to KEAP1 gene] (PMID 28238834)
- the compound promotes the reaction [RORA protein binds to KEL gene] (PMID 28238834)
- the compound promotes the reaction [RORA protein binds to KIF1B gene] (PMID 28238834)
- the compound promotes the reaction [RORA protein binds to KIF20A gene] (PMID 28238834)
- the compound promotes the reaction [RORA protein binds to KIF21B gene] (PMID 28238834)
- the compound promotes the reaction [RORA protein binds to KIF23 gene] (PMID 28238834)
- the compound promotes the reaction [RORA protein binds to KIF24 gene] (PMID 28238834)
- the compound promotes the reaction [RORA protein binds to KIF2A gene] (PMID 28238834)
- the compound promotes the reaction [RORA protein binds to KIF4A gene] (PMID 28238834)
- the compound promotes the reaction [RORA protein binds to KIF5A gene] (PMID 28238834)
- the compound promotes the reaction [RORA protein binds to KIFC3 gene] (PMID 28238834)
- the compound promotes the reaction [RORA protein binds to KIR2DL4 gene] (PMID 28238834)
- the compound promotes the reaction [RORA protein binds to KIR2DS1 gene] (PMID 28238834)
- the compound promotes the reaction [RORA protein binds to KIR2DS2 gene] (PMID 28238834)
- the compound promotes the reaction [RORA protein binds to KIR2DS3 gene] (PMID 28238834)
- the compound promotes the reaction [RORA protein binds to KIR2DS5 gene] (PMID 28238834)
- the compound promotes the reaction [RORA protein binds to KIR3DL1 gene] (PMID 28238834)
- the compound promotes the reaction [RORA protein binds to KIR3DL3 gene] (PMID 28238834)
- the compound promotes the reaction [RORA protein binds to KIRREL1 gene] (PMID 28238834)
- the compound promotes the reaction [RORA protein binds to KIRREL2 gene] (PMID 28238834)
- the compound promotes the reaction [RORA protein binds to KIRREL3 gene] (PMID 28238834)
- the compound promotes the reaction [RORA protein binds to KIRREL3-AS3 gene] (PMID 28238834)
- the compound promotes the reaction [RORA protein binds to KIT gene] (PMID 28238834)
- the compound promotes the reaction [RORA protein binds to KLB gene] (PMID 28238834)
- the compound promotes the reaction [RORA protein binds to KLC3 gene] (PMID 28238834)
- the compound promotes the reaction [RORA protein binds to KLC4 gene] (PMID 28238834)
- the compound promotes the reaction [RORA protein binds to KLF11 gene] (PMID 28238834)
- the compound promotes the reaction [RORA protein binds to KLF13 gene] (PMID 28238834)
- the compound promotes the reaction [RORA protein binds to KLF14 gene] (PMID 28238834)
- the compound promotes the reaction [RORA protein binds to KLF4 gene] (PMID 28238834)
- the compound promotes the reaction [RORA protein binds to KLF6 gene] (PMID 28238834)
- the compound promotes the reaction [RORA protein binds to KLF7 gene] (PMID 28238834)
- the compound promotes the reaction [RORA protein binds to KLF8 gene] (PMID 28238834)
- the compound promotes the reaction [RORA protein binds to KLF9 gene] (PMID 28238834)
- the compound promotes the reaction [RORA protein binds to KLHDC2 gene] (PMID 28238834)
- the compound promotes the reaction [RORA protein binds to KLHDC4 gene] (PMID 28238834)
- the compound promotes the reaction [RORA protein binds to KLHDC8A gene] (PMID 28238834)
- the compound promotes the reaction [RORA protein binds to KLHDC8B gene] (PMID 28238834)
- the compound promotes the reaction [RORA protein binds to KLHL11 gene] (PMID 28238834)
- the compound promotes the reaction [RORA protein binds to KLHL12 gene] (PMID 28238834)
- the compound promotes the reaction [RORA protein binds to KLHL14 gene] (PMID 28238834)
- the compound promotes the reaction [RORA protein binds to KLHL15 gene] (PMID 28238834)
- the compound promotes the reaction [RORA protein binds to KLHL17 gene] (PMID 28238834)
- the compound promotes the reaction [RORA protein binds to KLHL22 gene] (PMID 28238834)
- the compound promotes the reaction [RORA protein binds to KLHL24 gene] (PMID 28238834)
- the compound promotes the reaction [RORA protein binds to KLHL25 gene] (PMID 28238834)
- the compound promotes the reaction [RORA protein binds to KLHL29 gene] (PMID 28238834)
- the compound promotes the reaction [RORA protein binds to KLHL3 gene] (PMID 28238834)
- the compound promotes the reaction [RORA protein binds to KLHL5 gene] (PMID 28238834)
- the compound promotes the reaction [RORA protein binds to KLHL9 gene] (PMID 28238834)
- the compound promotes the reaction [RORA protein binds to KLK10 gene] (PMID 28238834)
- the compound promotes the reaction [RORA protein binds to KLK3 gene] (PMID 28238834)
- the compound promotes the reaction [RORA protein binds to KLK7 gene] (PMID 28238834)
- the compound promotes the reaction [RORA protein binds to KLRA1 gene] (PMID 28238834)
- the compound promotes the reaction [RORA protein binds to KLRD1 gene] (PMID 28238834)
- the compound promotes the reaction [RORA protein binds to KMT2C gene] (PMID 28238834)
- the compound promotes the reaction [RORA protein binds to KMT5A gene] (PMID 28238834)
- the compound promotes the reaction [RORA protein binds to KMT5C gene] (PMID 28238834)
- the compound promotes the reaction [RORA protein binds to KNDC1 gene] (PMID 28238834)
- the compound promotes the reaction [RORA protein binds to KPNA1 gene] (PMID 28238834)
- the compound promotes the reaction [RORA protein binds to KPNA3 gene] (PMID 28238834)
- the compound promotes the reaction [RORA protein binds to KPNA5 gene] (PMID 28238834)
- the compound promotes the reaction [RORA protein binds to KPTN gene] (PMID 28238834)
- the compound promotes the reaction [RORA protein binds to KRABD4 gene] (PMID 28238834)
- the compound promotes the reaction [RORA protein binds to KRAS gene] (PMID 28238834)
- the compound promotes the reaction [RORA protein binds to KRIT1 gene] (PMID 28238834)
- the compound promotes the reaction [RORA protein binds to KRR1 gene] (PMID 28238834)
- the compound promotes the reaction [RORA protein binds to KRT1 gene] (PMID 28238834)
- the compound promotes the reaction [RORA protein binds to KRT10-AS1 gene] (PMID 28238834)
- the compound promotes the reaction [RORA protein binds to KRT12 gene] (PMID 28238834)
- the compound promotes the reaction [RORA protein binds to KRT13 gene] (PMID 28238834)
- the compound promotes the reaction [RORA protein binds to KRT18 gene] (PMID 28238834)
- the compound promotes the reaction [RORA protein binds to KRT2 gene] (PMID 28238834)
- the compound promotes the reaction [RORA protein binds to KRT20 gene] (PMID 28238834)
- the compound promotes the reaction [RORA protein binds to KRT23 gene] (PMID 28238834)
- the compound promotes the reaction [RORA protein binds to KRT25 gene] (PMID 28238834)
- the compound promotes the reaction [RORA protein binds to KRT26 gene] (PMID 28238834)
- the compound promotes the reaction [RORA protein binds to KRT27 gene] (PMID 28238834)
- the compound promotes the reaction [RORA protein binds to KRT28 gene] (PMID 28238834)
- the compound promotes the reaction [RORA protein binds to KRT3 gene] (PMID 28238834)
- the compound promotes the reaction [RORA protein binds to KRT31 gene] (PMID 28238834)
- the compound promotes the reaction [RORA protein binds to KRT32 gene] (PMID 28238834)
- the compound promotes the reaction [RORA protein binds to KRT33A gene] (PMID 28238834)
- the compound promotes the reaction [RORA protein binds to KRT33B gene] (PMID 28238834)
- the compound promotes the reaction [RORA protein binds to KRT35 gene] (PMID 28238834)
- the compound promotes the reaction [RORA protein binds to KRT37 gene] (PMID 28238834)
- the compound promotes the reaction [RORA protein binds to KRT38 gene] (PMID 28238834)
- the compound promotes the reaction [RORA protein binds to KRT4 gene] (PMID 28238834)
- the compound promotes the reaction [RORA protein binds to KRT40 gene] (PMID 28238834)
- the compound promotes the reaction [RORA protein binds to KRT6A gene] (PMID 28238834)
- the compound promotes the reaction [RORA protein binds to KRT6B gene] (PMID 28238834)
- the compound promotes the reaction [RORA protein binds to KRT6C gene] (PMID 28238834)
- the compound promotes the reaction [RORA protein binds to KRT72 gene] (PMID 28238834)
- the compound promotes the reaction [RORA protein binds to KRT78 gene] (PMID 28238834)
- the compound promotes the reaction [RORA protein binds to KRT79 gene] (PMID 28238834)
- the compound promotes the reaction [RORA protein binds to KRT83 gene] (PMID 28238834)
- the compound promotes the reaction [RORA protein binds to KRTAP10-1 gene] (PMID 28238834)
- the compound promotes the reaction [RORA protein binds to KRTAP10-12 gene] (PMID 28238834)
- the compound promotes the reaction [RORA protein binds to KRTAP10-3 gene] (PMID 28238834)
- the compound promotes the reaction [RORA protein binds to KRTAP10-6 gene] (PMID 28238834)
- the compound promotes the reaction [RORA protein binds to KRTAP10-7 gene] (PMID 28238834)
- the compound promotes the reaction [RORA protein binds to KRTAP10-8 gene] (PMID 28238834)
- the compound promotes the reaction [RORA protein binds to KRTAP10-9 gene] (PMID 28238834)
- the compound promotes the reaction [RORA protein binds to KRTAP11-1 gene] (PMID 28238834)
- the compound promotes the reaction [RORA protein binds to KRTAP12-1 gene] (PMID 28238834)
- the compound promotes the reaction [RORA protein binds to KRTAP12-2 gene] (PMID 28238834)
- the compound promotes the reaction [RORA protein binds to KRTAP12-3 gene] (PMID 28238834)
- the compound promotes the reaction [RORA protein binds to KRTAP13-2 gene] (PMID 28238834)
- the compound promotes the reaction [RORA protein binds to KRTAP13-3 gene] (PMID 28238834)
- the compound promotes the reaction [RORA protein binds to KRTAP13-4 gene] (PMID 28238834)
- the compound promotes the reaction [RORA protein binds to KRTAP1-5 gene] (PMID 28238834)
- the compound promotes the reaction [RORA protein binds to KRTAP15-1 gene] (PMID 28238834)
- the compound promotes the reaction [RORA protein binds to KRTAP17-1 gene] (PMID 28238834)
- the compound promotes the reaction [RORA protein binds to KRTAP19-2 gene] (PMID 28238834)
- the compound promotes the reaction [RORA protein binds to KRTAP20-1 gene] (PMID 28238834)
- the compound promotes the reaction [RORA protein binds to KRTAP23-1 gene] (PMID 28238834)
- the compound promotes the reaction [RORA protein binds to KRTAP2-4 gene] (PMID 28238834)
- the compound promotes the reaction [RORA protein binds to KRTAP26-1 gene] (PMID 28238834)
- the compound promotes the reaction [RORA protein binds to KRTAP3-2 gene] (PMID 28238834)
- the compound promotes the reaction [RORA protein binds to KRTAP3-3 gene] (PMID 28238834)
- the compound promotes the reaction [RORA protein binds to KRTAP4-12 gene] (PMID 28238834)
- the compound promotes the reaction [RORA protein binds to KRTAP4-2 gene] (PMID 28238834)
- the compound promotes the reaction [RORA protein binds to KRTAP5-2 gene] (PMID 28238834)
- the compound promotes the reaction [RORA protein binds to KRTAP5-4 gene] (PMID 28238834)
- the compound promotes the reaction [RORA protein binds to KRTAP5-6 gene] (PMID 28238834)
- the compound promotes the reaction [RORA protein binds to KRTAP5-9 gene] (PMID 28238834)
- the compound promotes the reaction [RORA protein binds to KRTAP6-1 gene] (PMID 28238834)
- the compound promotes the reaction [RORA protein binds to KRTAP7-1 gene] (PMID 28238834)
- the compound promotes the reaction [RORA protein binds to KRTAP8-1 gene] (PMID 28238834)
- the compound promotes the reaction [RORA protein binds to KRTCAP2 gene] (PMID 28238834)
- the compound promotes the reaction [RORA protein binds to KRTDAP gene] (PMID 28238834)
- the compound promotes the reaction [RORA protein binds to KSR1 gene] (PMID 28238834)
- the compound promotes the reaction [RORA protein binds to KSR2 gene] (PMID 28238834)
- the compound promotes the reaction [RORA protein binds to KTN1 gene] (PMID 28238834)
- the compound promotes the reaction [RORA protein binds to L3MBTL1 gene] (PMID 28238834)
- the compound promotes the reaction [RORA protein binds to L3MBTL4 gene] (PMID 28238834)
- the compound promotes the reaction [RORA protein binds to LAD1 gene] (PMID 28238834)
- the compound promotes the reaction [RORA protein binds to LALBA gene] (PMID 28238834)
- the compound promotes the reaction [RORA protein binds to LAMA1 gene] (PMID 28238834)
- the compound promotes the reaction [RORA protein binds to LAMA4 gene] (PMID 28238834)
- the compound promotes the reaction [RORA protein binds to LAMB3 gene] (PMID 28238834)
- the compound promotes the reaction [RORA protein binds to LAMC1 gene] (PMID 28238834)
- the compound promotes the reaction [RORA protein binds to LAMC2 gene] (PMID 28238834)
- the compound promotes the reaction [RORA protein binds to LAMC3 gene] (PMID 28238834)
- the compound promotes the reaction [RORA protein binds to LAMP1 gene] (PMID 28238834)
- the compound promotes the reaction [RORA protein binds to LAMP3 gene] (PMID 28238834)
- the compound promotes the reaction [RORA protein binds to LANCL1 gene] (PMID 28238834)
- the compound promotes the reaction [RORA protein binds to LANCL2 gene] (PMID 28238834)
- the compound promotes the reaction [RORA protein binds to LAP3 gene] (PMID 28238834)
- the compound promotes the reaction [RORA protein binds to LARP6 gene] (PMID 28238834)
- the compound promotes the reaction [RORA protein binds to LARS1 gene] (PMID 28238834)
- the compound promotes the reaction [RORA protein binds to LARS2 gene] (PMID 28238834)
- the compound promotes the reaction [RORA protein binds to LAS1L gene] (PMID 28238834)
- the compound promotes the reaction [RORA protein binds to LAX1 gene] (PMID 28238834)
- the compound promotes the reaction [RORA protein binds to LAYN gene] (PMID 28238834)
- the compound promotes the reaction [RORA protein binds to LBP gene] (PMID 28238834)
- the compound promotes the reaction [RORA protein binds to LBX1 gene] (PMID 28238834)
- the compound promotes the reaction [RORA protein binds to LBX2 gene] (PMID 28238834)
- the compound promotes the reaction [RORA protein binds to LCE1A gene] (PMID 28238834)
- the compound promotes the reaction [RORA protein binds to LCE1D gene] (PMID 28238834)
- the compound promotes the reaction [RORA protein binds to LCE1F gene] (PMID 28238834)
- the compound promotes the reaction [RORA protein binds to LCE2B gene] (PMID 28238834)
- the compound promotes the reaction [RORA protein binds to LCE2C gene] (PMID 28238834)
- the compound promotes the reaction [RORA protein binds to LCE2D gene] (PMID 28238834)
- the compound promotes the reaction [RORA protein binds to LCE3A gene] (PMID 28238834)
- the compound promotes the reaction [RORA protein binds to LCE3B gene] (PMID 28238834)
- the compound promotes the reaction [RORA protein binds to LCE3C gene] (PMID 28238834)
- the compound promotes the reaction [RORA protein binds to LCE3D gene] (PMID 28238834)
- the compound promotes the reaction [RORA protein binds to LCE4A gene] (PMID 28238834)
- the compound promotes the reaction [RORA protein binds to LCK gene] (PMID 28238834)
- the compound promotes the reaction [RORA protein binds to LCLAT1 gene] (PMID 28238834)
- the compound promotes the reaction [RORA protein binds to LCMT2 gene] (PMID 28238834)
- the compound promotes the reaction [RORA protein binds to LCN9 gene] (PMID 28238834)
- the compound promotes the reaction [RORA protein binds to LDB2 gene] (PMID 28238834)
- the compound promotes the reaction [RORA protein binds to LDHAL6B gene] (PMID 28238834)
- the compound promotes the reaction [RORA protein binds to LDHC gene] (PMID 28238834)
- the compound promotes the reaction [RORA protein binds to LDLRAD1 gene] (PMID 28238834)
- the compound promotes the reaction [RORA protein binds to LECT1 gene] (PMID 28238834)
- the compound promotes the reaction [RORA protein binds to LEF1 gene] (PMID 28238834)
- the compound promotes the reaction [RORA protein binds to LEFTY2 gene] (PMID 28238834)
- the compound promotes the reaction [RORA protein binds to LELP1 gene] (PMID 28238834)
- the compound promotes the reaction [RORA protein binds to LEMD1 gene] (PMID 28238834)
- the compound promotes the reaction [RORA protein binds to LENEP gene] (PMID 28238834)
- the compound promotes the reaction [RORA protein binds to LENG1 gene] (PMID 28238834)
- the compound promotes the reaction [RORA protein binds to LEP gene] (PMID 28238834)
- the compound promotes the reaction [RORA protein binds to LEPR gene] (PMID 28238834)
- the compound promotes the reaction [RORA protein binds to LEPROT gene] (PMID 28238834)
- the compound promotes the reaction [RORA protein binds to LGALS13 gene] (PMID 28238834)
- the compound promotes the reaction [RORA protein binds to LGALS3 gene] (PMID 28238834)
- the compound promotes the reaction [RORA protein binds to LGALS7 gene] (PMID 28238834)
- the compound promotes the reaction [RORA protein binds to LGALS8 gene] (PMID 28238834)
- the compound promotes the reaction [RORA protein binds to LGALS9 gene] (PMID 28238834)
- the compound promotes the reaction [RORA protein binds to LGALSL gene] (PMID 28238834)
- the compound promotes the reaction [RORA protein binds to LGI1 gene] (PMID 28238834)
- the compound promotes the reaction [RORA protein binds to LGI2 gene] (PMID 28238834)
- the compound promotes the reaction [RORA protein binds to LGR4 gene] (PMID 28238834)
- the compound promotes the reaction [RORA protein binds to LGR6 gene] (PMID 28238834)
- the compound promotes the reaction [RORA protein binds to LGSN gene] (PMID 28238834)
- the compound promotes the reaction [RORA protein binds to LGTN gene] (PMID 28238834)
- the compound promotes the reaction [RORA protein binds to LHCGR gene] (PMID 28238834)
- the compound promotes the reaction [RORA protein binds to LHFPL1 gene] (PMID 28238834)
- the compound promotes the reaction [RORA protein binds to LHFPL2 gene] (PMID 28238834)
- the compound promotes the reaction [RORA protein binds to LHFPL3 gene] (PMID 28238834)
- the compound promotes the reaction [RORA protein binds to LHFPL7 gene] (PMID 28238834)
- the compound promotes the reaction [RORA protein binds to LHX2 gene] (PMID 28238834)
- the compound promotes the reaction [RORA protein binds to LHX8 gene] (PMID 28238834)
- the compound promotes the reaction [RORA protein binds to LHX9 gene] (PMID 28238834)
- the compound promotes the reaction [RORA protein binds to LIAS gene] (PMID 28238834)
- the compound promotes the reaction [RORA protein binds to LIFR gene] (PMID 28238834)
- the compound promotes the reaction [RORA protein binds to LIG1 gene] (PMID 28238834)
- the compound promotes the reaction [RORA protein binds to LIG3 gene] (PMID 28238834)
- the compound promotes the reaction [RORA protein binds to LILRA1 gene] (PMID 28238834)
- the compound promotes the reaction [RORA protein binds to LILRA5 gene] (PMID 28238834)
- the compound promotes the reaction [RORA protein binds to LILRA6 gene] (PMID 28238834)
- the compound promotes the reaction [RORA protein binds to LILRB2 gene] (PMID 28238834)
- the compound promotes the reaction [RORA protein binds to LILRB5 gene] (PMID 28238834)
- the compound promotes the reaction [RORA protein binds to LIMA1 gene] (PMID 28238834)
- the compound promotes the reaction [RORA protein binds to LIMK2 gene] (PMID 28238834)
- the compound promotes the reaction [RORA protein binds to LIMS2 gene] (PMID 28238834)
- the compound promotes the reaction [RORA protein binds to LIMS3 gene] (PMID 28238834)
- the compound promotes the reaction [RORA protein binds to LIN28B gene] (PMID 28238834)

Compound: CGP 52608 (MeSH C092451)
